MNXR203234: reaction in the MetaNetX namespace

Reaction: S-adenosyl-L-homocysteine (MNXM1102167) + (3R)-3,4-dimethyl-2-oxopentanoate (MNXM1411810) + H(+) (MNXM1) = S-adenosyl-L-methionine (MNXM1363767) + 4-methyl-2-oxopentanoate (MNXM404)
Mass and charge balanced.
Compounds:
- S-adenosyl-L-homocysteine (MNXM1102167; chebi:57856), C14H20N6O5S, charge 0, SMILES NC1=NC=NC2=C1N=CN2[C@@H]1O[C@H](CSCC[C@H]([NH3+])C(=O)[O-])[C@@H](O)[C@H]1O
- (3R)-3,4-dimethyl-2-oxopentanoate (MNXM1411810; chebi:231720), C7H11O3, charge -1, SMILES CC(C)[C@@H](C)C(=O)C(=O)[O-]
- H(+) (MNXM1; mnx:PROTON), H, charge 1, SMILES [H+]
- S-adenosyl-L-methionine (MNXM1363767; chebi:59789), C15H23N6O5S, charge 1, SMILES C[S+](CC[C@H]([NH3+])C(=O)[O-])C[C@H]1O[C@@H](N2C=NC3=C2N=CN=C3N)[C@H](O)[C@@H]1O
- 4-methyl-2-oxopentanoate (MNXM404; chebi:17865), C6H9O3, charge -1, SMILES CC(C)CC(=O)C(=O)[O-]

The same reaction in each source database:
- Rhea 80807: 4-methyl-2-oxopentanoate + S-adenosyl-L-methionine = (3R)-3,4-dimethyl-2-oxopentanoate + S-adenosyl-L-homocysteine + H(+)
